Pathway: fatty acid biosynthesis
Organism: Sinorhizobium medicae (strain WSM419) (Ensifer medicae)

Class: Lipid metabolism

Member: 3-hydroxydecanoyl-[acyl-carrier-protein] dehydratase, gene fabA (Smed_3450), UniProt A6UF38, EC 4.2.1.59, 5.3.3.14
  a (3R)-hydroxyacyl-[ACP] = a (2E)-enoyl-[ACP] + H2O [RHEA:13097]
  (3R)-hydroxydecanoyl-[ACP] = (2E)-decenoyl-[ACP] + H2O [RHEA:41860]
  (2E)-decenoyl-[ACP] = (3Z)-decenoyl-[ACP] [RHEA:23568]
  Location: Cytoplasm
  Function: Necessary for the introduction of cis unsaturation into fatty acids. Catalyzes the dehydration of (3R)-3-hydroxydecanoyl-ACP to E-(2)-decenoyl-ACP and then its isomerization to Z-(3)-decenoyl-ACP. Can catalyze the dehydratase reaction for beta-hydroxyacyl-ACPs with saturated chain lengths up to 16:0, being most active on intermediate chain length.
  Evidence for the pathway: by sequence model
Member: Beta-ketoacyl-[acyl-carrier-protein] synthase III, gene fabH (Smed_0829), UniProt A6U7Q5, EC 2.3.1.180
  malonyl-[ACP] + acetyl-CoA + H(+) = 3-oxobutanoyl-[ACP] + CO2 + CoA [RHEA:12080]
  Location: Cytoplasm
  Evidence for the pathway: by sequence model
